SP8 (Homo sapiens): relations recorded in Comparative Toxicogenomics Database
Gene-to-gene relations here were derived automatically, often by joining two papers through a shared chemical. They need not mean that one gene acts on the other.

SP8 has its expression controlled by NOG [PMID 27188386].
SP8 is affected by Arsenic [PMID 25304211]; CGP 52608 [PMID 28238834]; N(alpha)-methyl-L-tryptophan [PMID 31054353]; Resveratrol [PMID 23557933]; S-(1,2-dichlorovinyl)-L-cysteine [PMID 35811015]; acrylamide [PMID 32763439]; aflatoxin B1 [PMID 27153756]; all-trans-retinoic acid [PMID 21934132, 31600526]; benzo[a]pyrene [PMID 27901495]; bis(2-ethylhexyl) phthalate [PMID 31163220]; cyclosporin A [PMID 20106945]; dorsomorphin [PMID 27188386]; entinostat [PMID 26272509, 27188386]; formaldehyde [PMID 20655997]; lipopolysaccharide [PMID 35811015]; methylmercury chloride [PMID 28001369]; panobinostat [PMID 26272509]; phenylmercury acetate [PMID 26272509, 27188386]; trichostatin A [PMID 22723015, 24935251, 26272509, 27188386]; valproic acid [PMID 17292431, 23179753, 24383497, 25979313, 26272509, 27188386 and 2 more]; vorinostat [PMID 26272509].
SP8 is in a complex with RORA.